Organism: Homo sapiens

Regulation collected from pathway and interaction resources:
1. CDH2 (Cadherin-2) activates [this complex] [SIGNOR; PMID 20160094]

Target: CDON+SPAG9
Identifier: complex of O60271_Q4KMG0